DNA repair map: SPINDLE CHECKPOINT
Atlas of Cancer Signalling Network. Organism: Homo sapiens.

The spindle checkpoint arrests cell cycle at M phase until all chromosomes are aligned on spindle. This checkpoint is very important for equal distribution of chromosomes. PMID:18590585 PMID:17303408 PMID:17660363 ======== References ========

Interactions:
1. Securin*/Separin (Securin:Separin) [Nucleus] => Securin [Nucleus] + Separin [Nucleus] (dissociation; catalysed by APC1*/APC2*/APC3*/APC4*/APC5*/APC6*/APC7*/APC8*/APC9*/APC10*/APC11*/APC12/CDC20 (CDC20 {phosphorylated}:CyclinA1:APC2:APC10:APC3:APC11:APC4:APC12:APC1:APC7:APC6:APC5:APC8) [Nucleus]; requires DNA replicarion [Nucleus])
2. Separin [Nucleus] + Securin [Nucleus] => Securin*/Separin (Securin:Separin) [Nucleus] (association; requires APC1*/APC2*/APC3*/APC4*/APC5*/APC6*/APC7*/APC8*/APC9*/APC10*/APC11*/APC12/BUB1/BUB3/BUBR1*/CDC20/MAD1/MAD2 (CDC20:MAD2:BUB3:BUBR1 {active}:MAD1 {phosphorylated}:BUB1 {phosphorylated}:APC4:APC7:APC8:APC12:APC5:APC2:APC6:APC3:APC1:APC9:APC10:APC11) [Nucleus]; Separin is inhibited by Securin)
3. Securin [Nucleus] => Securin {phosphorylated at S165} [Nucleus] (catalysed by CDC2*/CycB (CDK1 {phosphorylated at T161}:CyclinB1) [Nucleus], 2xDNA-PK {active} [Nucleus]; PMID 9892021)
4. Securin {phosphorylated at S165} [Nucleus] => (degraded) (catalysed by APC1*/APC2*/APC3*/APC4*/APC5*/APC6*/APC7*/APC8*/APC9*/APC10*/APC11*/APC12/CDC20 (CDC20 {phosphorylated}:CyclinA1:APC2:APC10:APC3:APC11:APC4:APC12:APC1:APC7:APC6:APC5:APC8) [Nucleus]; PMID 12070128)
5. Securin {phosphorylated at S165} [Nucleus] => Securin [Nucleus] (catalysed by PP2A [Nucleus]; PMID 16705156)
6. APC1*/APC2*/APC3*/APC4*/APC5*/APC6*/APC7*/APC8*/APC9*/APC10*/APC11*/APC12/CDC20 (CDC20:APC2:APC1:APC3:APC4:APC5:APC6:APC7:APC8:APC12:APC11:APC10) [Nucleus] => APC1*/APC2*/APC3*/APC4*/APC5*/APC6*/APC7*/APC8*/APC9*/APC10*/APC11*/APC12/CDC20 (CDC20 {phosphorylated}:CyclinA1:APC2:APC10:APC3:APC11:APC4:APC12:APC1:APC7:APC6:APC5:APC8) [Nucleus] (catalysed by CDC2*/CycB (CDK1 {phosphorylated at T161}:CyclinB1) [Nucleus], PLK1 {phosphorylated, active} [Nucleus]; inhibited by EMI1 [Nucleus])
7. M phase [Nucleus] => G1 phase [Nucleus] (several steps; inhibited by APC1*/APC2*/APC3*/APC4*/APC5*/APC6*/APC7*/APC8*/APC9*/APC10*/APC11*/APC12/BUB1/BUB3/BUBR1*/CDC20/MAD1/MAD2 (CDC20:MAD2:BUB3:BUBR1 {active}:MAD1 {phosphorylated}:BUB1 {phosphorylated}:APC4:APC7:APC8:APC12:APC5:APC2:APC6:APC3:APC1:APC9:APC10:APC11) [Nucleus]; catalysed by APC1*/APC2*/APC3*/APC4*/APC5*/APC6*/APC7*/APC8*/APC9*/APC10*/APC11*/APC12/CDC20 (CDC20 {phosphorylated}:CyclinA1:APC2:APC10:APC3:APC11:APC4:APC12:APC1:APC7:APC6:APC5:APC8) [Nucleus], APC1*/APC2*/APC3*/APC4*/APC5*/APC6*/APC7*/APC8*/APC9*/APC10*/APC11*/APC12/CDH1 (E-Cadherin {phosphorylated}:APC8:APC12:APC5:APC2:APC6:APC10:APC3:APC7:APC11:APC4:APC1:APC9) [Nucleus], Chromosome segregation [Nucleus], PARP3 [Nucleus], TNKS1 [Nucleus]; requires Repaired_DNA gene [Nucleus]; By CDC20/APC complex: M to G1 transition By Mitotic checkpoint complex: Spindle checkpoint PARP3 activated spindle checkpoint Tankyrase activated spindle checkpoint; PMID 21270334, 23197039)
8. APC1*/APC2*/APC3*/APC4*/APC5*/APC6*/APC7*/APC8*/APC9*/APC10*/APC11*/APC12/CDC20 (CDC20 {phosphorylated}:CyclinA1:APC2:APC10:APC3:APC11:APC4:APC12:APC1:APC7:APC6:APC5:APC8) [Nucleus] => APC1*/APC2*/APC3*/APC4*/APC5*/APC6*/APC7*/APC8*/APC9*/APC10*/APC11*/APC12/CDC20 (CDC20:APC2:APC1:APC3:APC4:APC5:APC6:APC7:APC8:APC12:APC11:APC10) [Nucleus]
9. APC1*/APC2*/APC3*/APC4*/APC5*/APC6*/APC7*/APC8*/APC9*/APC10*/APC11*/APC12/CDC20 (CDC20:APC2:APC1:APC3:APC4:APC5:APC6:APC7:APC8:APC12:APC11:APC10) [Nucleus] + MAD2 [Nucleus] + BUBR1 [Nucleus] + BUB3 [Nucleus] + MAD1 {phosphorylated} [Nucleus] + BUB1 {phosphorylated} [Nucleus] => APC1*/APC2*/APC3*/APC4*/APC5*/APC6*/APC7*/APC8*/APC9*/APC10*/APC11*/APC12/BUB1/BUB3/BUBR1*/CDC20/MAD1/MAD2 (CDC20:MAD2:BUB3:BUBR1 {active}:MAD1 {phosphorylated}:BUB1 {phosphorylated}:APC4:APC7:APC8:APC12:APC5:APC2:APC6:APC3:APC1:APC9:APC10:APC11) [Nucleus] (association; catalysed by AURCB/Borealin*/INCENP/Survivin (Borealin {phosphorylated}:INCENP {phosphorylated}:AURCB {phosphorylated at T232, active}:BIRC5) [Nucleus])
10. APC1*/APC2*/APC3*/APC4*/APC5*/APC6*/APC7*/APC8*/APC9*/APC10*/APC11*/APC12/BUB1/BUB3/BUBR1*/CDC20/MAD1/MAD2 (CDC20:MAD2:BUB3:BUBR1 {active}:MAD1 {phosphorylated}:BUB1 {phosphorylated}:APC4:APC7:APC8:APC12:APC5:APC2:APC6:APC3:APC1:APC9:APC10:APC11) [Nucleus] => APC1*/APC2*/APC3*/APC4*/APC5*/APC6*/APC7*/APC8*/APC9*/APC10*/APC11*/APC12/CDC20 (CDC20:APC2:APC1:APC3:APC4:APC5:APC6:APC7:APC8:APC12:APC11:APC10) [Nucleus] + BUB3 [Nucleus] + BUBR1 [Nucleus] + MAD2 [Nucleus] + MAD1 {phosphorylated} [Nucleus] + BUB1 {phosphorylated} [Nucleus] (dissociation)
11. BUB1 {phosphorylated} [Nucleus] => BUB1 [Nucleus]
12. BUB1 [Nucleus] => BUB1 {phosphorylated} [Nucleus]
13. MAD1 {phosphorylated} [Nucleus] => MAD1 [Nucleus]
14. MAD1 [Nucleus] => MAD1 {phosphorylated} [Nucleus]
15. MPS1 [Nucleus] => MPS1 {phosphorylated at T676} [Nucleus] (catalysed by MPS1 [Nucleus], ERK2 [Nucleus]; PMID 18083840)
16. Borealin [Nucleus] => Borealin {phosphorylated} [Nucleus] (catalysed by MPS1 {phosphorylated at T676} [Nucleus]; PMID 18243099)
17. Borealin {phosphorylated} [Nucleus] + AURCB {phosphorylated at T232} [Nucleus] + INCENP {phosphorylated} [Nucleus] + BIRC5 [Nucleus] => AURCB/Borealin*/INCENP/Survivin (Borealin {phosphorylated}:INCENP {phosphorylated}:AURCB {phosphorylated at T232, active}:BIRC5) [Nucleus] (association)
18. INCENP [Nucleus] => INCENP {phosphorylated} [Nucleus] (catalysed by AURCB {phosphorylated at T232} [Nucleus]; PMID 17199039)
19. AURCB [Nucleus] => AURCB {phosphorylated at T232} [Nucleus] (catalysed by AURCB [Nucleus]; PMID 17199039, 14722118)

Genes: CDC20, CDH1, CCNA1, CDK1, MAD2L1, MAD2L2, CDCA8, BUB3, BUB1B, INCENP, MAD1L1, BUB1, AURKB, PTTG1, ANAPC2, AXIN1, AXIN2, ANAPC10, CDC27, ANAPC11, ANAPC4, CDC26, ANAPC1, CDC23, ANAPC5, CDC16, ANAPC7, ESPL1, BIRC5, CCNB1, PRKDC, PPP2CA, PPP2CB, PTPA, PPP2R5C, PPP2R5D, PPP2R2B, PPP2R5A, PPP2R2A, PPP2R5E, PPP2R1B, PPP2R1A, PPP2R2C, PPP2R5B, PPP2R3A, PPP2R2D, PPP2R3B, PLK1, FBXO5, TTK, MAPK1, PARP3, TNKS

Outcomes and processes: G1 phase, M phase, DNA replicarion, Chromosome segregation